Pathway figure: The Hexosamine Signaling Pathway: O-GlcNAc cycling in feast or famine
Paper: The Hexosamine Signaling Pathway: O-GlcNAc cycling in feast or famine. John A. Hanover, et al. Biochim Biophys Acta. ;1800(2):80. PMC2815088, F3
Automatic matches of the figure's words to Caenorhabditis elegans gene names (unchecked): gln-3, gln-2, gln-5, gln-1, gln-6, gln-4, gna-1, ogt-1, oga-1

Caption: The enzymes involved in the synthesis and utilization of UDP-GlcNAc from nutrient precursors are shown. The role of O-GlcNAc cycling is emphasized, but UDP-GlcNAc is also the precursor for glycolipids, O-linked GalNAc and N-linked Glycoproteins in the endomembrane system as indicated by other on each side of the UDP-HexNAcs (see text). The mammalian enzymes are listed with the C. elegans homologs in italics. The nutrient-derived precursors glucose, glutamine, acetyl-CoA, UTP are integrated by the pathway and UDP-GlcNAc levels reflect the nutrient status. O-GlcNAc cycling is the terminal step in the hexosamine signaling pathway.
